Text mining of the figure suggests these Homo sapiens genes: GCG, TGFB1, TGFB2, TGFB3, NOS2

Caption: The schematic illustrates a model of GLP2 inhibits osteoclast through stimulating apoptosis. GLP2 enhances the expression of iNOS through stimulating the activity of TGFβ‐Smad2/3 signalling in osteoclasts. Overexpression of GLP2 significantly increases the product of nitric oxide via iNOS which promotes apoptosis of osteoclasts by decreasing bcl2 or increasing Caspase3. Thereby, the ability of GLP2 to regulate apoptosis depends on TGFβ‐Smad2/3‐iNOS‐NO signalling pathway since NOS inhibitor specifically inhibits the actions by GLP2
Paper: Glucagon‐like peptide 2 decreases osteoclasts by stimulating apoptosis dependent on nitric oxide synthase. Yi Lu, et al. Cell Prolif. 2018 Aug;51(4):e12443. PMC6528847, Figure 7
Pathway figure: Schematic illustrates a model of GLP2 inhibits osteoclast through stimulating apoptosis
